A compound

## Properties
  Formula: C23H38N7O17P3S(CH2)2n

## Reactions
  ATP + Long-chain fatty acid + CoA <=> AMP + Diphosphate + this compound (R00390, EC 6.2.1.3)
  Long-chain aldehyde + CoA + NADP+ <=> this compound + NADPH + H+ (R02620, EC 1.2.1.50, 1.2.1.-)
  Acetyl-CoA + n Malonyl-CoA + 2n NADPH + 4n H+ <=> this compound + n CoA + n CO2 + 2n NADP+ + n H2O (R05190, EC 2.3.1.86)
  trans-2,3-Dehydroacyl-CoA + NADPH + H+ <=> this compound + NADP+ (R09449, EC 1.3.1.93)
  this compound + H2O <=> Long-chain fatty acid + CoA (R09450, EC 3.1.2.2)
  this compound + 2 NADPH + 2 H+ <=> Primary alcohol + 2 NADP+ + CoA (R09470, EC 1.2.1.84)
  this compound <=> Wax ester (R09474, EC 2.3.1.20)
  this compound + 2 NADPH + 2 H+ <=> Long-chain alcohol + 2 NADP+ + CoA (R10104, EC 1.2.1.84)
  this compound + alpha,alpha-Trehalose <=> 2-(Long-chain-fatty acyl)-trehalose + CoA (R12287, EC 2.3.1.279)
  Acetyl-CoA + n Malonyl-CoA + n NADPH + n NADH + 2n H+ <=> this compound + n CoA + n CO2 + n NADP+ + n NAD+ + n H2O (R12328, EC 2.3.1.-)
  this compound + Sterol <=> CoA + Long-chain 3-hydroxysterol ester (R12496, EC 2.3.1.26)
  this compound + Malonyl-[acyl-carrier protein] <=> Long-chain 3-oxoacyl-[acyl-carrier protein] + CoA + CO2 (R13257, EC 2.3.1.301)
  this compound + Long-chain alcohol <=> CoA + Wax ester (R13459, EC 2.3.1.75)
  this compound + 2 NADH + 2 H+ <=> Long-chain alcohol + 2 NAD+ + CoA (R13539, EC 1.2.1.108)

## Pathways
  Fatty acid biosynthesis (map00061)
  Fatty acid elongation (map00062)
  Cutin, suberine and wax biosynthesis (map00073)
  Mycolic acid biosynthesis (map00074)
  Metabolic pathways (map01100)
  Biosynthesis of secondary metabolites (map01110)
  Insulin resistance (map04931)
  Diabetic cardiomyopathy (map05415)

## Modules
  Meromycolic acid biosynthesis, initiation and elongation FAS II (KasA) (M00885)
  Meromycolic acid biosynthesis, initiation and elongation FAS II (KasA and KasB) (M00886)

Name of this compound: Long-chain acyl-CoA
KEGG compound C02843
Also called: Long-chain-fatty acyl-CoA

## Comment
  Generic compound in reaction hierarchy

## Cross-references
  PubChem: 5783
  ChEBI: 33184
  PDB-CCD: 1VU[PDBj]
